Type: protein
Organism: Homo sapiens

Targets:
- [this protein] is a component of DICER1/hAgo2/PRKRA (complex). PMID 23661684
- [this protein] is a component of RISC(DICER1/[this protein]/TARBP2) (complex). PMID 16142218

Regulator: AGO2
Identifier: Q9UKV8
Protein name: Protein argonaute-2